A biochemical reaction

Equation:
4 Sulfur + 4 H2O + Oxygen <=> 2 Hydrogen sulfide + 2 Sulfite

Compounds:
  H2O (C00001, H2O)
  Oxygen (C00007, O2)
  Sulfur (C00087, S)
  Sulfite (C00094, H2SO3)
  Hydrogen sulfide (C00283, H2S)

Substrate-product pairs:
  Sulfur / Sulfite (RC00065)
  Sulfur / Hydrogen sulfide (RC00227)

Pathways:
  Sulfur metabolism (map00920)
  Metabolic pathways (map01100)
  Microbial metabolism in diverse environments (map01120)
  Sulfur cycle (map01320)

Name of this reaction: sulfur:oxygen oxidoreductase (hydrogen-sulfide- and sulfite-forming)
KEGG reaction R07365

Enzymes:
  sulfur oxygenase/reductase (EC 1.13.11.55)

Orthologs:
  sulfur oxygenase/reductase (sor, K16952)

Cross-references:
  RHEA: 13960
